MNXR104215: N-acetylglucosamine-6-sulfatase, lysosomal

Reaction: Keratan sulfate I, degradation product 22 (MNXM11986) + sulfate (MNXM58) = Keratan sulfate I, degradation product 21 (MNXM8792) + H2O (WATER)
Not balanced or not checked.
Compounds:
- Keratan sulfate I, degradation product 22 (MNXM11986; biggM:ksi_deg22)
- sulfate (MNXM58; chebi:16189), O4S, charge -2, SMILES O=S(=O)([O-])[O-]
- Keratan sulfate I, degradation product 21 (MNXM8792; biggM:ksi_deg21)
- H2O (WATER; mnx:WATER), H2O, charge 0, SMILES [H]O[H]

The same reaction in each source database:
- BiGG S6TASE16ly (N-acetylglucosamine-6-sulfatase, lysosomal): H+ + Keratan sulfate I, degradation product 22 + Sulfate = H2O H2O + Keratan sulfate I, degradation product 21
